Slx4-Terf2 complex
Organism: Mus musculus
Complex Portal accession: CPX-498
Also called: SLX4-TRF2 complex
Assembly: Heterotetramer

Role in maintaining an average equilibrium telomere length thus preventing telomere overlengthening. Trf2 binds to telomeric DNA and functions as a measuring device to assess telomere length. Longer telomeres are bound by larger amount of Trf2, which subsequently recruits more Slx4 to telomeres. The double-layered Slx4-Trf2 platform then assembles a nuclease toolkit at telomeres for homologous-recombination-mediated telomere recombination, including telomere sister chromatid exchange and resolution of the t-loop formed by the 3-prime single-stranded overhang, base-pairing with the C-strand of the duplex region of telomeric DNAs.

Properties: Trf2 recognizes a unique HxLxP motif (x: any amino acid) on Slx4 via the peptide-binding site in its TRFH domain.

Gene Ontology: chromosome, telomeric region (GO:0000781); molecular adaptor activity (GO:0060090); positive regulation of telomere maintenance (GO:0032206); telomeric DNA binding (GO:0042162)

Components:
- Terf2 (Telomeric repeat-binding factor 2, UniProt O35144), 2 copies
- Slx4 (Structure-specific endonuclease subunit SLX4, UniProt Q6P1D7), 2 copies

Evidence: biological system reconstruction evidence based on orthology evidence used in manual assertion (ECO:0005544)
References: PMID 26774283